Kinetic measurements of one enzymatic reaction
Arabidopsis thaliana: With NAD(+) or NADP(+) as acceptor (EC 1.1.1), TRI (Q9ZW16). Source: Substrate flexibility and reaction specificity of tropinone reductase-like short-chain dehydrogenases (PMID 24583623).
  - forward direction; recombinant; pH 5, 30 °C; kcat 0.34 ± 0.04 s^-1, concentration(NADH) 1e-05 to 0.0004 M, Km(NADH) 5.93e-05 ± 7.4e-06 M, concentration(3-Methylcyclohexanone) 0.005 M, kcat/Km(NADH) 5730 M^-1 s^-1
  - reverse direction; recombinant; pH 9.5, 30 °C; concentration(NAD+) 1e-05 to 0.001 M, concentration(3-Methylcyclohexanol) 0.005 M, kcat 0.03 ± 0.0003 s^-1, kcat/Km(NAD+) 2000 M^-1 s^-1, Km(NAD+) 1.5e-05 ± 1.1e-06 M
  - forward direction; recombinant; pH 5, 30 °C; kcat 0.2 ± 0.004 s^-1, kcat/Km(3-Methylcyclohexanone) 3530 M^-1 s^-1, concentration(3-Methylcyclohexanone) 1e-05 to 0.005 M, concentration(NADH) 0.0002 M, Km(3-Methylcyclohexanone) 5.67e-05 ± 6.3e-06 M
  - reverse direction; recombinant; pH 9.5, 30 °C; Km(3-Methylcyclohexanol) 6.19e-05 ± 7.6e-06 M, concentration(NAD+) 0.0002 M, kcat/Km(3-Methylcyclohexanol) 480 M^-1 s^-1, concentration(3-Methylcyclohexanol) 1e-05 to 0.005 M, kcat 0.03 ± 0.0006 s^-1
Cochlearia officinalis: With NAD(+) or NADP(+) as acceptor (EC 1.1.1), TR (A7DY56). Source: Substrate flexibility and reaction specificity of tropinone reductase-like short-chain dehydrogenases (PMID 24583623).
  - forward direction; recombinant; pH 5, 30 °C; concentration(3-Methylcyclohexanone) 0.005 M, kcat 11.8 ± 0.22 s^-1, Km(NADH) 0.0006665 ± 2e-06 M, concentration(NADH) 1e-05 to 0.0004 M, kcat/Km(NADH) 1.77e+04 M^-1 s^-1
  - reverse direction; recombinant; pH 9.5, 30 °C; kcat/Km(NAD+) 470 M^-1 s^-1, concentration(NAD+) 1e-05 to 0.001 M, kcat 0.45 ± 0.009 s^-1, concentration(3-Methylcyclohexanol) 0.005 M, Km(NAD+) 0.0009635 ± 4.17e-05 M
Sulfolobus solfataricus: alcohol dehydrogenase (EC 1.1.1.1), adh (P39462). Source: A novel archaebacterial NAD+-dependent alcohol dehydrogenase. Purification and properties (PMID 3115775).
  - reverse direction; pH 8, 65 °C; concentration(NAD+) 0.001 M, kcat/Km(3-Methylcyclohexanol) 3.667e+05 M^-1 s^-1, concentration(unknown compound) 0.0005 to 0.001 mg/ml, Km(3-Methylcyclohexanol) 2.1e-05 M, kcat 7.717 s^-1
  - forward direction; pH 8, 65 °C; concentration(NADH) 0.0001 M, concentration(unknown compound) 0.0005 to 0.001 mg/ml, kcat 2.167 s^-1, kcat/Km(3-Methylcyclohexanone) 8667 M^-1 s^-1, Km(3-Methylcyclohexanone) 0.00025 M

Reaction: NADH + H+ + 3-Methylcyclohexanone <-> NAD+ + 3-Methylcyclohexanol (SABIO-RK)
MetaNetX Reaction: MNXR133703